# Protein farnesyltransferase subunit beta (gene FNTB, UniProt P49356, HMDBP10637, locus 14q23.3); also called CAAX farnesyltransferase subunit beta, FTase-beta, Ras proteins prenyltransferase subunit beta

Organism: Homo sapiens
Type: enzyme
EC: 2.5.1.58
General function: Involved in catalytic activity
Specific function: Catalyzes the transfer of a farnesyl moiety from farnesyl pyrophosphate to a cysteine at the fourth position from the C-terminus of several proteins. The beta subunit is responsible for peptide-binding.
Domains: Prenyltrans (PF00432)

## Reactions
Farnesyl pyrophosphate + protein-cysteine = S-farnesyl protein + Pyrophosphate (experimental data)
Farnesyl pyrophosphate + Protein-cysteine = S-Farnesyl protein + Pyrophosphate (experimental data; R09844)

## Associated metabolites
Farnesyl pyrophosphate; Pyrophosphate

## Pathways
Terpenoid backbone biosynthesis (map00900)

## Gene Ontology
Biological process: wound healing; response to organic cyclic compound; negative regulation of cell proliferation; response to cytokine stimulus; positive regulation of fibroblast proliferation; protein farnesylation; positive regulation of cell cycle; response to inorganic substance
Cellular component: microtubule associated complex; protein farnesyltransferase complex
Function: catalytic activity
Molecular function: protein farnesyltransferase activity; farnesyltranstransferase activity; peptide binding; isoprenoid binding; drug binding; metal ion binding; zinc ion binding

## References
PMID 14702039, PMID 15489334, PMID 15592455, PMID 8276393, PMID 8494894, PMID 11687658, PMID 12036349, PMID 12825937